Cyanophycin Metabolism in an organism that the file does not name
Subsystem of OptFlux repository model iCce806, a genome-scale metabolic model of an organism that the file does not name. It holds 4 reactions and 2 genes.

1. Cyanophycin monomer synthesis (r_MONOCPHS)
   L Arginine + L Aspartate + ATP → ADP + L arginine L aspartate monomer of cyanophycin + Phosphate  (cytosol)
   Genes: cce_2237

2. Cyanophycin synthase L aspartate adding (r_CPHSASP)
   L arginine L aspartate monomer of cyanophycin + L Aspartate + ATP → ADP + Cyanophycin monomer with aspartate + Phosphate  (cytosol)
   Genes: cce_2237

3. Cyanophycin synthase L arginine adding (r_CPHSARG)
   Cyanophycin monomer with aspartate + L Arginine + ATP → ADP + Cyanophycin dimer + H+ + Phosphate  (cytosol)
   Genes: cce_2237

4. Cyanophycinase (r_CGPASE)
   Cyanophycin dimer + H2O → 2 L arginine L aspartate monomer of cyanophycin  (cytosol)
   Genes: cce_2236